ESCu@HM Mechanism
Nanomedicine leverages cuproptosis-mediated cGAS-STING activation to enhance antitumor immunity. Chunfei Li, et al. J Nanobiotechnology. 2026;24(NA). PMC13020109, F14

Schematic Illustration of ESCu@HM Mechanism.(A) Preparation of ESCu@HM; (B) ESCu@HM triggers cuproptosis and activates the cGAS–STING pathway for colorectal cancer immunotherapy.The copper-overload-induced cuproptosis causes mitochondrial and nuclear DNA damage, releasing dsDNA fragments. Concurrently, Mn²⁺ released from the degraded MnO₂ shell potently sensitizes cGAS, amplifying the activation of the cGAS-STING pathway. This cascade reprograms the tumor microenvironment by repolarizing macrophages and promoting dendritic cell maturation

Candidate Homo sapiens genes, from OCR of the figure and alias matching: CD4, TNF, DLAT, CGAS
